Organism: Buchnera aphidicola subsp. Tetraneura caerulescens

Sub-pathway: L-tryptophan from chorismate
Step 1 of 5: Anthranilate synthase component 1, gene trpE, UniProt Q9ZES2, EC 4.1.3.27
  chorismate + L-glutamine = anthranilate + pyruvate + L-glutamate + H(+) [RHEA:21732]
  Cofactors: Mg(2+)
  Regulation: Feedback inhibited by tryptophan.
  Function: Part of a heterotetrameric complex that catalyzes the two-step biosynthesis of anthranilate, an intermediate in the biosynthesis of L-tryptophan. In the first step, the glutamine-binding beta subunit (TrpG) of anthranilate synthase (AS) provides the glutamine amidotransferase activity which generates ammonia as a substrate that, along with chorismate, is used in the second step, catalyzed by the large alpha subunit of AS (TrpE) to produce anthranilate. In the absence of TrpG, TrpE can synthesize anthranilate directly from chorismate and high concentrations of ammonia (By similarity).

Pathway: L-tryptophan biosynthesis (amino-acid biosynthesis) in Buchnera aphidicola subsp. Tetraneura caerulescens.
